22,23-dihydroavermectin B(1)a
Homo sapiens, Comparative Toxicogenomics Database, MeSH C052102

22,23-dihydroavermectin B(1)a results in decreased activity of protein:
- ABCB1 (PMID 37985955)

Interactions in context:
- 22,23-dihydroavermectin B(1)a inhibits the reaction [Chenodeoxycholic Acid promotes the reaction [NR1H4 protein affects the localization of NCOA2 protein]] (PMID 25257666)
- 22,23-dihydroavermectin B(1)a inhibits the reaction [Chenodeoxycholic Acid results in increased activity of NR1H4 protein] (PMID 25257666)
- 22,23-dihydroavermectin B(1)a inhibits the reaction [pregna-4,17-diene-3,16-dione results in decreased activity of NR1H4 protein] (PMID 25257666)

Effects on cell and tissue processes:
- 22,23-dihydroavermectin B(1)a results in increased positive regulation of cell death, in HEK293 Cells (PMID 25257666)
